# Meloxicam Drug Metabolism Action Pathway (PW144921)

Organism: Homo sapiens
Category: Drug Action

## Compounds and other labels in the diagram
Meloxicam